Regulon: iolQ regulon
Species: Bacillus subtilis 168
Database: SubtiWiki
Description: transcription factor (LacI family)
Regulator gene: transcriptional repressor of iolX (LacI family)
Function: control of scyllo-inositol utilization
Locus: BSU_10840

Repressed targets (1):
- iolX (BSU_10850), scyllo-inositol 2-dehydrogenase
